Receptor: CNTN1+CNTNAP1
Organism: Homo sapiens

Ligands in cell-cell communication lists:
NFASC (Neurofascin): listed by CellChatDB (via LIANA), CellChatDB v2, LIANA consensus, OmniPath ligrecextra; CNTN signalling; cell-cell contact; KEGG: hsa04514
KCNA1 (Potassium voltage-gated channel subfamily A member 1): listed by Cellinker (via LIANA)
KCNA2 (Potassium voltage-gated channel subfamily A member 2): listed by Cellinker (via LIANA)
RTN4 (Reticulon-4): listed by Cellinker (via LIANA)